PIPOX
Organism: Homo sapiens
Identifier: Q9P0Z9
Protein name: Peroxisomal sarcosine oxidase

Regulation collected from pathway and interaction resources:
- AR (Androgen receptor) regulates transcription of PIPOX [HTRIdb; PMID 20610535]
- Binding partners, no direction known: ODF2L [HPRD, SPIKE; PMID 16169070, 17145710]

Intercellular roles and location: intracellular